ASF1A
Organism: Homo sapiens

Complexes listed under this subunit:
- TAF1, ASF1A x2 [PDB; PDB:3aad]
- HIRA x2, ASF1A x2 [PDB; PDB:2i32]
- TLK2 x16, ASF1A x8 [PDB; PDB:7lo0]
- CDAN1 x2, ASF1A x3 [PDB; PDB:9cvc, PDB:9imz]
- HUCA: HIRA, UBN1, ASF1A, CABIN1 [Compleat; PMID 21807893]
- Rad53p/Asf1p complex: CHEK2, ASF1B, ASF1A [Compleat; PMID 11172707]
- HT_DM_Cluster234: ATP5PO, ASF1B, DONSON, ASF1A [Compleat; PMID 22036573]
- ASF1A x2 [PDB; PDB:6f0g, PDB:7lny, PDB:8cj2, PDB:6f0h, PDB:8cj1, PDB:6zuf, PDB:8bv1]